Multiple signaling pathways in Sertoli cells: recent findings in spermatogenesis
Multiple signaling pathways in Sertoli cells: recent findings in spermatogenesis. Fei-Da Ni, et al. Cell Death Dis. 2019 Aug;10(8):541. PMC6637205, F3

AMPK is sensitively stimulated by the rise of intracellular AMP: ATP ratio, while phosphorylation induced by upstream AMPK kinases (i.e., liver kinase B1 [LKB1] and CaMKKB) and AMP binding will also stimulate AMPK. Glucose deprivation activates the AMPK and p38 MAPK pathways to upregulate GLUT1 but downregulate GLUT3 (red). Activation of the AMPK signaling pathway induced by adenosine analog AICAR increases GLUT1 expression and MCT4 mRNA, but decreases MCT1 and GLUT3 mRNA, thus promoting glucose uptake and lactate secretion (green). Adenosine also promotes lactate secretion and stabilizes ZO-1 on SCs membrane via activating the AMPK pathway (yellow). Hyperthermia inhibits CaMKKB to block the AMPK pathway, and, therefore, affects TJ protein expression (purple). AMPK activates CDKI but phosphorylates Raptor to inhibit mTORC1, thus blocking the SCs proliferation (blue). 17β-estradiol inhibits miR-1285 expression to maintain α2AMPK level (orange). This way, activation of AMPK is retained, which upregulates p53 and p27 expression but downregulates mTOR and Skp2 expression, resulting finally in the reduction of the SCs number

Candidate Homo sapiens genes, from OCR of the figure and alias matching: SKP2, MTOR, DEPTOR
